Pathway figure: Pathway analysis for CKS1B and related genes
Paper: Exploring the oncogenic role and prognostic value of CKS1B in human lung adenocarcinoma and squamous cell carcinoma. Md. Solayman Hossain, et al. Front Genet. 2025;16(NA). PMC11955630, F9
Candidate Homo sapiens genes, from OCR of the figure and alias matching: ROS1, RET, ERBB4, KIT, FLT3, EGFR, NTRK2, FGFR3, FGFR1, IGF1R, FGFR2, ERBB2, ALK, NTRK1, PDGFRA, SOS1, CBL, ERRFI1, NRAS, KRAS, RICTOR, PTPN11, PTEN, RAC1, HRAS, RIT1, NF1, RASA1, ARAF, BRAF, MAP2K2, RAF1, MAP2K1, AKT3, AKT2, AKT1, TSC1, MDM2, STK11, TSC2, CDKN2A, TP53, RHEB, RPTOR, RPS6KA3, ATM, CHEK2

Caption: Pathway analysis for CKS1B and related genes. Alteration frequency in (A) RTK-Ras-RAF signaling pathway, (B) P13K/AKT signaling pathway, and (C) TP53 pathway in relation to CKS1B expression
